1,6-anhydro-N-acetylmuramate degradation in Clostridioides difficile (strain 630) (Peptoclostridium difficile)

Class: Amino-sugar metabolism

Member: Anhydro-N-acetylmuramic acid kinase, gene anmK (CD630_30510), UniProt Q184N9, EC 2.7.1.170
  1,6-anhydro-N-acetyl-beta-muramate + ATP + H2O = N-acetyl-D-muramate 6-phosphate + ADP + H(+) [RHEA:24952]
  Evidence for the pathway: by sequence model
